d4gdi signaling pathway
Signed pathway graph from BioCarta. Organism: Homo sapiens.

ARHGAP5 activates or gives rise to (+) RHOA
ARHGAP5 promotes (+) apoptosis (process)
RHOA is released or formed from D4-GDI/RHO
ARHGDIB is released or formed from CASP1, CASP3, D4-GDI/RHO
ARHGDIB activates or gives rise to (+) ARHGDIB; JUN
JUN promotes (+) apoptosis (process)

Genes (7): ARHGAP5, ARHGDIB, CASP1, CASP3, JUN, RHO, RHOA